Data on one enzyme class from the literature (BRENDA)

Natural substrates and products:
- S-(3S)-beta-tyrosyl-[peptidyl-carrier-protein SgcC2]-L-cysteine + 2 FADH2 + 2 H+ + Cl- + O2 -> S-(S3)-3-chloro-beta-tyrosyl-[peptidyl-carrier-protein SgcC2]-L-cysteine + FAD + 2 H2O (the enzyme is involved in the biosynthesis of the (S)-3-chloro-5-hydroxy-beta-tyrosine moiety prior to incorporation into the chromoprotein antitumor antibiotic C-1027); Streptomyces globisporus [Lin 2007]

Substrates and products:
- the enzyme does not catalyze fluorination or iodination. The enzyme can not utilize 3-hydroxy-beta-tyrosyl-S-SgcC2 as a substrate; Streptomyces globisporus [Lin 2007]
- S-(3R)-beta-tyrosyl-[peptidyl-carrier-protein SgcC2]-L-cysteine + 2 FADH2 + 2 H+ + Cl- + O2 -> S-(3R)-3-chloro-beta-tyrosyl-[peptidyl-carrier-protein SgcC2]-L-cysteine + FAD + 2 H2O; Streptomyces globisporus [Lin 2007]
- S-(3S)-beta-tyrosyl-[peptidyl-carrier-protein SgcC2]-L-cysteine + 2 FADH2 + 2 H+ + Br- + O2 -> S-(3S)-3-bromo-beta-tyrosyl-[peptidyl-carrier-protein SgcC2]-L-cysteine + FAD + 2 H2O (the enzyme can also efficiently catalyzes bromination but not fluorination or iodination); Streptomyces globisporus [Lin 2007]
- S-(3S)-beta-tyrosyl-[peptidyl-carrier-protein SgcC2]-L-cysteine + 2 FADH2 + 2 H+ + Cl- + O2 -> S-(3S)-3-chloro-beta-tyrosyl-[peptidyl-carrier-protein SgcC2]-L-cysteine + FAD + 2 H2O; Streptomyces globisporus [Lin 2007]

Function:
- physiological function (the enzyme is involved in the biosynthesis of the (S)-3-chloro-5-hydroxy-beta-tyrosine moiety prior to incorporation into the chromoprotein antitumor antibiotic C-1027); Streptomyces globisporus [Lin 2007]

pH optimum:
- 6; Streptomyces globisporus [Lin 2007]

pH range:
- 5.5-7.5 (pH 5.5: about 15% of maximal activity, pH 7.5: about 65% of maximal activity); Streptomyces globisporus [Lin 2007]

Temperature optimum:
- 37 °C (assay at); Streptomyces globisporus [Lin 2007]

Enzyme: EC 1.14.19.B8: [peptidyl-carrier-protein SgcC2]-(3S)-beta-tyrosyl thioester 3-halogenase.
Synonyms: SgcC3
Protein:
- Streptomyces globisporus [Lin 2007]
Names used:
- SgcC3; Streptomyces globisporus [Lin 2007]

References:
[Lin 2007] Lin, S.; van Lanen, S.G., Shen, B. Regiospecific chlorination of (S)-beta-tyrosyl-S-carrier protein catalyzed by SgcC3 in the biosynthesis of the enediyne antitumor antibiotic C-1027 (2007), J. Am. Chem. Soc., 129, 12432-12438.